OptFlux repository model iLC915: Glyoxylate and dicarboxylate metabolism
Organism: Komagataella phaffii GS115
6 reactions and 4 genes.

1. glycolaldehyde:NAD+ oxidoreductase
   NAD+_C21H28N7O14P2 + H2O_H2O + Glycolaldehyde_C2H4O2 => NADH_C21H29N7O14P2 + Glycolate_C2H4O3 + H+_H  (cytoplasm)

2. Glycolate:oxygen 2-oxidoreductase
   Oxygen_O2 + Glycolate_C2H4O3 => Glyoxylate_C2H2O3 + H2O2_H2O2  (cytoplasm)

3. Formate:NAD+ oxidoreductase
   NAD+_C21H28N7O14P2 + Formate_CH2O2 => NADH_C21H29N7O14P2 + CO2_CO2 + H+_H  (cytoplasm)
   Genes: PAS_chr3_0932 or PAS_chr4_0593

4. (S)-malate:NAD+ oxidoreductase
   Oxaloacetate_C4H4O5 + H+_H + NADH_C21H29N7O14P2 => NAD+_C21H28N7O14P2 + (S)-Malate_C4H6O5  (peroxisome)
   Genes: PAS_chr4_0815

5. isocitrate glyoxylate-lyase (succinate-forming)
   Isocitrate_C6H8O7 => Succinate_C4H6O4 + Glyoxylate_C2H2O3  (peroxisome)
   Genes: PAS_chr1-4_0338

6. isocitrate glyoxylate-lyase (succinate-forming)
   Isocitrate_C6H8O7 => Glyoxylate_C2H2O3 + Succinate_C4H6O4  (cytoplasm)
   Genes: PAS_chr1-4_0338

Genes: PAS_chr3_0932, PAS_chr4_0593, PAS_chr4_0815, PAS_chr1-4_0338